Pathway: urate degradation
Organism: Papio hamadryas (Hamadryas baboon)

Class: Purine metabolism

Sub-pathway: (S)-allantoin from urate
Step 1 of 3: Uricase, gene UOX, UniProt P25689, EC 1.7.3.3
  urate + O2 + H2O = 5-hydroxyisourate + H2O2 [RHEA:21368]
  Location: Peroxisome
  Function: Catalyzes the oxidation of uric acid to 5-hydroxyisourate, which is further processed to form (S)-allantoin.
